Drug: Cefoperazone sodium (JP18/USP)
KEGG drug D00918
Also called: Cefobid (TN)

## Properties
  Formula: C25H26N9O8S2. Na
  Exact mass: 667.1243
  Mol weight: 667.65

## Efficacy
  Antibacterial, Cell wall biosynthesis inhibitor

## Targets
  penicillin binding protein

## Pathways of the targets
  Peptidoglycan biosynthesis (ko00550)

## Class
  Antibacterial
  DG01710  beta-Lactam antibiotic
  DG01714  Cephalosporin skeleton group
  DG01488  Cephem
  DG01776  Third-generation cephalosporin

## Classification
  Anatomical Therapeutic Chemical (ATC) classification > J ANTIINFECTIVES FOR SYSTEMIC USE > J01 ANTIBACTERIALS FOR SYSTEMIC USE > J01D OTHER BETA-LACTAM ANTIBACTERIALS > J01DD Third-generation cephalosporins > J01DD12 Cefoperazone
  Drug groups > Antibacterial > DG01710  beta-Lactam antibiotic > DG01714  Cephalosporin skeleton group > DG01488  Cephem > DG00581  Cefoperazone
  Drug groups > Antibacterial > DG01776  Third-generation cephalosporin > DG00581  Cefoperazone
  Antimicrobials > Antibacterials > Cell wall biosynthesis inhibitor, beta-lactam > Third-generation cephalosporin
  Drugs listed in the Japanese Pharmacopoeia > Chemicals

## Comment
  Same as: C08112
  ATC code: J01DD12
  Chemical structure group: DG00581
  Product (mixture): D08772<JP>

## Cross-references
  CAS: 62893-20-3
  PubChem: 7847981
  ChEBI: 3494
  LigandBox: D00918
  NIKKAJI: J37.217J
